Pathway figure: Modular composition of the SGOCP
Paper: The complexity of the serine glycine one-carbon pathway in cancer. Miguel Reina-Campos, et al. J Cell Biol. 2020 Jan 6;219(1):e201907022. PMC7039202, F1
Text mining of the figure suggests these Homo sapiens genes: PGK1, PGK2, PHGDH, PSAT1, PSPH, SHMT2, SHMT1, SFXN1, MTHFD2, MTHFD1, MTHFR, MTR, BHMT, MTHFD1L, AHCY, DHFR

Caption: Modular composition of the SGOCP. (A) Scheme of the multimodular composition of the SGOCP, indicating its main inputs (orange) and outputs (blue) of the metabolic network. (B) Glycolysis and de novo serine synthesis modules coupled to the folate cycle. (C) Cytosolic and mitochondrial folate cycles, showing interconnected metabolites and main flux direction in cancer cells. The schematic also shows the transport of serine to the mitochondria through SFXN1. (D) One-carbon cycles showing the entry of one-carbon units from serine, the remethylation of homocysteine by methionine synthase and BHMT, and the generation of SAM.
